1,4-dihydroxy-2-naphthoate biosynthesis in Aliivibrio fischeri (strain ATCC 700601 / ES114) (Vibrio fischeri)

Class: Quinol/quinone metabolism

Sub-pathway: 1,4-dihydroxy-2-naphthoate from chorismate
Step 2 of 7: 2-succinyl-5-enolpyruvyl-6-hydroxy-3-cyclohexene-1-carboxylate synthase, gene menD (VF_1671), UniProt Q5E480, EC 2.2.1.9
  isochorismate + 2-oxoglutarate + H(+) = 5-enolpyruvoyl-6-hydroxy-2-succinyl-cyclohex-3-ene-1-carboxylate + CO2 [RHEA:25593]
  Cofactors: Mg(2+), Mn(2+), thiamine diphosphate
  Evidence for the pathway: by sequence model
Step 4 of 7: o-succinylbenzoate synthase, gene menC (VF_1667), UniProt Q5E484, EC 4.2.1.113
  (1R,6R)-6-hydroxy-2-succinyl-cyclohexa-2,4-diene-1-carboxylate = 2-succinylbenzoate + H2O [RHEA:10196]
  Cofactors: a divalent metal cation
  Evidence for the pathway: by sequence model
